Pathway: L-fucose degradation
Organism: Streptococcus pneumoniae (strain CGSP14)

Class: Carbohydrate degradation

Sub-pathway: L-lactaldehyde and glycerone phosphate from L-fucose
Step 1 of 3: L-fucose isomerase, gene fucI (SPCG_2126), UniProt B2INH7, EC 5.3.1.25
  L-fucose = L-fuculose [RHEA:17233]
  Cofactors: Mn(2+)
  Location: Cytoplasm
  Evidence for the pathway: by sequence model
